# C1b-C4a:N1a+*-*+O4a:C1c-C1c
KEGG reaction class RC00160 (atom-type changes at the reaction centre, the different atoms and the matched atoms)

[Substrate-product pairs]
  2-Methyl-3-oxopropanoate / (R)-3-Amino-2-methylpropanoate
  L-Noradrenaline / 3,4-Dihydroxymandelaldehyde
  L-3-Aminoisobutanoate / (S)-Methylmalonate semialdehyde
  3-Methoxy-4-hydroxyphenylglycolaldehyde / L-Normetanephrine
  8-Dehydro-3-deoxy-D-manno-octulosonate / 8-Amino-3,8-dideoxy-D-manno-octulosonate

[Reactions]
  (R)-3-Amino-2-methylpropanoate + Pyruvate <=> 2-Methyl-3-oxopropanoate + L-Alanine (R02050)
  L-Noradrenaline + H2O + Oxygen <=> 3,4-Dihydroxymandelaldehyde + Ammonia + Hydrogen peroxide (R02532)
  L-Alanine + (S)-Methylmalonate semialdehyde <=> Pyruvate + L-3-Aminoisobutanoate (R04187)
  L-3-Aminoisobutanoate + 2-Oxoglutarate <=> (S)-Methylmalonate semialdehyde + L-Glutamate (R04188)
  L-Normetanephrine + H2O + Oxygen <=> 3-Methoxy-4-hydroxyphenylglycolaldehyde + Ammonia + Hydrogen peroxide (R04893)
  8-Amino-3,8-dideoxy-D-manno-octulosonate + 2-Oxoglutarate <=> 8-Dehydro-3-deoxy-D-manno-octulosonate + L-Glutamate (R11395)

[Pathways]
  Valine, leucine and isoleucine degradation (rn00280)
  Tyrosine metabolism (rn00350)
  Metabolic pathways (rn01100)

[Orthologs]
  monoamine oxidase [EC:1.4.3.4] (K00274)
  beta-alanine--pyruvate transaminase [EC:2.6.1.18] (K00822)
  alanine-glyoxylate transaminase / (R)-3-amino-2-methylpropionate-pyruvate transaminase [EC:2.6.1.44 2.6.1.40] (K00827)
  4-aminobutyrate aminotransferase / (S)-3-amino-2-methylpropionate transaminase / 5-aminovalerate transaminase [EC:2.6.1.19 2.6.1.22 2.6.1.48] (K07250)
  4-aminobutyrate aminotransferase / (S)-3-amino-2-methylpropionate transaminase [EC:2.6.1.19 2.6.1.22] (K13524)
  8-amino-3,8-dideoxy-alpha-D-manno-octulosonate transaminase [EC:2.6.1.109] (K19715)
